Curated chemical-gene interactions, Comparative Toxicogenomics Database
Organism: Falco sparverius

Effects on cell and tissue processes:
- [the compound co-treated with Chlorodiphenyl (54% Chlorine) co-treated with aroclor 1260] affects bone growth, in Bone and Bones (PMID 12627642)
- [the compound co-treated with Chlorodiphenyl (54% Chlorine) co-treated with aroclor 1260] affects developmental process, in Bone and Bones (PMID 12627642)

Compound: aroclor 1248 (MeSH C028617)
